Pathway: glycolysis
Organism: Psychromonas ingrahamii (strain DSM 17664 / CCUG 51855 / 37)

Class: Carbohydrate degradation

Sub-pathway: D-glyceraldehyde 3-phosphate and glycerone phosphate from D-glucose
Step 2 of 4: Glucose-6-phosphate isomerase, gene pgi (Ping_0324), UniProt A1SRS5, EC 5.3.1.9
  alpha-D-glucose 6-phosphate = beta-D-fructose 6-phosphate [RHEA:11816]
  Location: Cytoplasm
  Function: Catalyzes the reversible isomerization of glucose-6-phosphate to fructose-6-phosphate.
  Evidence for the pathway: by sequence model

Sub-pathway: D-glyceraldehyde 3-phosphate from glycerone phosphate
Step 1 of 1: Triosephosphate isomerase, gene tpiA (Ping_2199), UniProt A1SWS5, EC 5.3.1.1
  D-glyceraldehyde 3-phosphate = dihydroxyacetone phosphate [RHEA:18585]
  Location: Cytoplasm
  Evidence for the pathway: by sequence model

Sub-pathway: pyruvate from D-glyceraldehyde 3-phosphate
Step 3 of 5: 2,3-bisphosphoglycerate-independent phosphoglycerate mutase, gene gpmI (Ping_3211), UniProt A1SZI3, EC 5.4.2.12
  (2R)-2-phosphoglycerate = (2R)-3-phosphoglycerate [RHEA:15901]
  Cofactors: Mn(2+)
  Evidence for the pathway: by sequence model
Step 4 of 5: Enolase, gene eno (Ping_0669), UniProt A1SSQ7, EC 4.2.1.11
  (2R)-2-phosphoglycerate = phosphoenolpyruvate + H2O [RHEA:10164]
  Cofactors: Mg(2+)
  Location: Cytoplasm. Secreted. Cell surface
  Function: Catalyzes the reversible conversion of 2-phosphoglycerate (2-PG) into phosphoenolpyruvate (PEP). It is essential for the degradation of carbohydrates via glycolysis.
  Evidence for the pathway: by sequence model
